Subunit: DPEP1
Organism: Homo sapiens

Complexes listed under this subunit:
- LeukotrieneE4_byDPEP1: DPEP1 x2 [CellChatDB, CellPhoneDB, PDB; PDB:1itq, PDB:1itu]